# alpha-1,4-fucosyltransferase
KEGG ortholog K14412
Symbol: FUT13, FucTC
EC: 2.4.1.65

Pathways
  Various types of N-glycan biosynthesis (map00513)
  Metabolic pathways (map01100)

Functional classification
  KEGG Orthology (KO) > Brite Hierarchies > Protein families: metabolism > Glycosyltransferases
  Enzymes > 2. Transferases > 2.4  Glycosyltransferases > 2.4.1  Hexosyltransferases > 2.4.1.65  3-galactosyl-N-acetylglucosaminide 4-alpha-L-fucosyltransferase
  Glycosyltransferases > Glycan extension > N-Glycan

Genes in model organisms
  Arabidopsis thaliana (thale cress): FUT13
  Oryza sativa japonica (Japanese rice): 4351626, 9270041

Cross-references
  CAZy: GT10

References
  Wilson IB. Identification of a cDNA encoding a plant Lewis-type alpha1,4-fucosyltransferase. Glycoconj J 18:439-47 (2001) doi:10.1023/A:1016030000527
